EC 1.14.11.4: procollagen-lysine 5-dioxygenase (BRENDA) (part 5 of 5)
Reaction: L-lysine-[procollagen] + 2-oxoglutarate + O2 = (2S,5R)- 5-hydroxy-L-lysine-[procollagen] + succinate + CO2

Subunits:
- structure of the catalytic domain of recombinant His-tagged JMJD6 and active site structure, overview; Homo sapiens [Mantri 2010]
- x * 42000, recombinant His-tagged catalytic domain of JMJD6, residues 1-343; Homo sapiens [Mantri 2010]
- x * 70000 + x * 115000, SDS-PAGE; Sus scrofa [Miller 1979]
- x * 84385, isozyme LH1, sequence calculation; Takifugu rubripes [Tsukamoto 2013]
- x * 84558, isozyme LH3, sequence calculation; Takifugu rubripes [Tsukamoto 2013]
- x * 85000, SDS-PAGE and Western blotting; Rattus norvegicus [Samimi 2001, Armstrong 1995]
- x * 85063, isozyme LH2a, sequence calculation; Takifugu rubripes [Tsukamoto 2013]
- dimer; Gallus gallus [Kivirikko 1980, Kivirikko 1982]
- dimer (2 * 83000-85000, SDS-PAGE); Gallus gallus [Turpeenniemi-Hujanen 1980]
- dimer (localization of the region responsible for the dimerization of lysyl hydroxylase 3, to a sequence of amino acids between the glycosyltransferase activity and the lysyl hydroxylase activity domains. This area is covered by amino acids 541-547 and contains no cysteine residues); Homo sapiens [Heikkinen 2011]
- homodimer (2 * 80000-85000, SDS-PAGE, isoforms 1-3); Homo sapiens [Rautavuoma 2002]
- homodimer (2 * 82380, calculation from amino acid sequence, recombinant enzyme: isoform 3); Homo sapiens [Passoja 1998]
- homodimer 2 * 88000 or 97000 SDS-PAGE, recombinant enzymes: isoform 2, possibly two forms are due to variation in the glycosylation of enzymes; Homo sapiens [Valtavaara 1997]

Molecular weight:
- 115000 Da (x * 70000 + x * 115000, SDS-PAGE); Sus scrofa [Miller 1979]
- 150000 Da (gel filtration); Homo sapiens [Kellokumpu 1994]
- 180000 Da (gel filtration, isoforms 1-3); Homo sapiens [Rautavuoma 2002]
- 200000 Da; Gallus gallus [Kivirikko 1980, Kivirikko 1982]
- 200000 Da (gel filtration); Gallus gallus [Turpeenniemi-Hujanen 1980, Kivirikko 1972b]
- 220000 Da (gel filtration, peak 1); Gallus gallus [Ryhänen 1976]
- 42000 Da (x * 42000, recombinant His-tagged catalytic domain of JMJD6, residues 1-343); Homo sapiens [Mantri 2010]
- 550000 Da (gel filtration, peak 2); Gallus gallus [Ryhänen 1976, Kivirikko 1972b]
- 70000 Da (x * 70000 + x * 115000, SDS-PAGE); Sus scrofa [Miller 1979]
- 80000 Da (value about, Western blot); Homo sapiens [Salo 2008]
- 82380 Da (2 * 82380, calculation from amino acid sequence, recombinant enzyme: isoform 3); Homo sapiens [Passoja 1998]
- 84385 Da (x * 84385, isozyme LH1, sequence calculation); Takifugu rubripes [Tsukamoto 2013]
- 84558 Da (x * 84558, isozyme LH3, sequence calculation); Takifugu rubripes [Tsukamoto 2013]
- 85000 Da (SDS-PAGE); Homo sapiens [Wang 2009]
- 85000 Da (x * 85000, SDS-PAGE and Western blotting); Rattus norvegicus [Samimi 2001, Armstrong 1995]
- 85063 Da (x * 85063, isozyme LH2a, sequence calculation); Takifugu rubripes [Tsukamoto 2013]
- 86000 Da (LH3, SDS-PAGE); Mus musculus [Salo 2006b]
- 86000 Da (SDS-PAGE); Mus musculus [Salo 2006a]
- 88000 2 * 88000 or 97000 SDS-PAGE, recombinant enzymes: isoform 2, possibly two forms are due to variation in the glycosylation of enzymes; Homo sapiens [Valtavaara 1997]
- 89000 Da (LH2, SDS-PAGE); Mus musculus [Salo 2006b]
- 97000 Da (SDS-PAGE, V5-tagged LH2b); Mus musculus [Pornprasertsuk 2005]

pH optimum:
- 7.4; Gallus gallus, Homo sapiens [Kivirikko 1982, Kivirikko 1972b]
- 7.4 (assay at); Acanthamoeba polyphaga Mimivirus, Homo sapiens [Luther 2011, Guo 2017]
- 7.5 (assay at); Homo sapiens [Mantri 2010]
- 8; Sus scrofa [Miller 1979]
- 8-8.4; Gallus gallus [Popenoe 1972]

Temperature optimum:
- 30 °C; Sus scrofa [Miller 1979]
- 37 °C (assay at); Homo sapiens, Acanthamoeba polyphaga Mimivirus [Mantri 2010, Luther 2011, Guo 2017]

pI:
- 5.8 (isozyme LH1, sequence calculation); Takifugu rubripes [Tsukamoto 2013]
- 6.1 (isozyme LH3, sequence calculation); Takifugu rubripes [Tsukamoto 2013]
- 6.2 (isozyme LH2a, sequence calculation); Takifugu rubripes [Tsukamoto 2013]

Stability:
- enzyme formes aggregates in low ionic strength buffer; Gallus gallus [Kivirikko 1972b]
- inactivation by freezing/thawing; Gallus gallus, Homo sapiens [Kivirikko 1982]
- labile in tissue extracts; Gallus gallus, Homo sapiens [Kivirikko 1982]
- loss of activity during concentration; Gallus gallus, Homo sapiens [Kivirikko 1982, Turpeenniemi-Hujanen 1980]
- stabilization by detergents, NaCl; Gallus gallus, Homo sapiens [Kivirikko 1982]
- stabilization by glycine; Gallus gallus [Popenoe 1972]

Storage:
- -20°C; Gallus gallus, Homo sapiens [Kivirikko 1982, Royce 1985]
- -20°C, enzyme purified by collagen-agarose column-chromatography stable, enzyme from Bio-gel column unstable; Gallus gallus [Turpeenniemi-Hujanen 1980]
- 0-4°C; Gallus gallus [Kivirikko 1972b]

Crystal structure:
- purified recombinant His-tagged SeMet-derivatised and wild-type JMJD61-343, at both 20°C and 4°C by the sitting drop vapour diffusion method, X-ray diffraction structure determination and analysis at 1.75-2.0 A resolution; Homo sapiens [Mantri 2010]

Cloning:
- all 3 isozymes LH1-3, LH2 in 2 splicing variants, are expressed in as His-tagged proteins in Spodoptera frugiperda Sf9 cells via baculovirus infection system with the signal peptide at the N-terminus in isozymes LH2a and b and LH3 being exchanged for the signal peptide of isozyme LH1; Homo sapiens [Risteli 2004]
- cloning of 3 isozymes LH1-3, with 2 splicing variants of isozyme LH2, LH2a and LH2b, stable and functional expression in CHO-K1 cells; Rattus norvegicus [Mercer 2003]
- DNA and amino acid sequence determination and analysis of mutant DNA from an Ehlers-Danlos syndrome type IVA patient, expression of mutant enzyme W446G in an insect cell system via baculovirus infection; Homo sapiens [Walker 2005a]
- endogenous LH2 alternate splicing pattern and conservation analysis of LH2 genomic sequence., overview. Construction and expression of a functional LH2 minigene in HEK-293 cells, human neonatal skin fibroblasts, and mouse embryonic fibroblasts. The TIA proteins play a role in the regulation of the alternative splicing of LH2, overview; Homo sapiens [Yeowell 2009]
- expressed in H5 insect cells; Homo sapiens [Takaluoma 2007a]
- expression in Escherichia coli, isoform 3 gene product possesses the collagen glycosyltransferase activity, but not isoform 1 and 2; Caenorhabditis elegans [Wang 2002]
- expression in insect cells using a baculovirus vector; Homo sapiens, Rattus norvegicus [Valtavaara 1997, Passoja 1998, Rautavuoma 2002, Samimi 2001, Armstrong 1995]
- expression in Spodoptera frugiperda Sf9 cells using the baculovirus transfection system, and functional expression of N-terminally His10-tagged enzyme in Escherichia coli strain BL21(DE3); Acanthamoeba polyphaga Mimivirus [Luther 2011]
- expression in various human tissues; Homo sapiens [Valtavaara 1997, Passoja 1998]
- expression of 40 amino acid residues of the C-terminal end of isozyme LH1 fused to human cathepsin D and c-Myc-tagged and 2 mutant variants thereof in COS-7 cells; Homo sapiens [Suokas 2003]
- expression of a synthetic gene encoding LH3, SEQ ID, in Nicotiana tabacum leaves. Co-expression of the human genes encoding recombinant heterotrimeric collagen type I, rhCOL1, the human prolyl-4-hydroxylase, and the lysyl hydroxylase 3, all responsible for key posttranslational modifications of collagen. Plants coexpressing all five vacuole-targeted proteins generate intact procollagen yields ofabout 2% of the extracted total soluble protein, overview; Homo sapiens [Stein 2009]
- expression of active LH2b and of antisense construct in MC3T3-E1 cells, the latter suppresses the endogenous enzyme; Mus musculus [Pornprasertsuk 2004]
- expression of GFP-tagged Jmjd6 in HEK-293 cells, GFP pulldown interaction analysis with U2AF65, overview; Homo sapiens [Webby 2009]
- expression of His-tagged full-length JMJD6 and JMJD61-343 in Escherichia coli strain Rosetta; Homo sapiens [Mantri 2010]
- expression of wild-type and mutantenzymes in Spodoptera frugiperda Sf9 cells using the baculovirus transfection method; Homo sapiens [Hyry 2009]
- gene dPlod or CG6199, maps to cytological position 68B1 on the left arm of the third chromosome, DNA and amino acid sequence determination and analysis, sequence comparisons; Drosophila melanogaster [Bunt 2011]
- gene encoding isozyme LH1, DNA and amino acid sequence determination and analysis, quantitative expression analysis; Takifugu rubripes [Tsukamoto 2013]
- gene encoding isozyme LH2a, DNA and amino acid sequence determination and analysis, quantitative expression analysis; Takifugu rubripes [Tsukamoto 2013]
- gene encoding isozyme LH3, DNA and amino acid sequence determination and analysis, quantitative expression analysis; Takifugu rubripes [Tsukamoto 2013]
- gene Plod1, quantitative RT-PCR enzyme expression analysis; Mus musculus [Zhang 2015]
- gene Plod1, real-time RT-PCR enzyme expression analysis; Rattus norvegicus [Kogan 2015]
- gene PLOD2; Homo sapiens, Mus musculus [Chen 2015, Neyazi 2017]
- gene PLOD2, binding of the TGFbeta1 pathway related transcription factors SMAD3 and SP1-mediated TGFbeta1 enhanced PLOD2 expression and might be correlated to an increase of acetylated histone H3 and H4 at the PLOD2 promoter. Depletion of SMAD3 reduces gene PLOD2 acetylated H3 and H4, histone methylation marks at the PLOD2 promoter depicted an increase of the active histone mark H3K79me2, a decrease of the repressive H4K20me3 mark, but no role for the generally strong transcription-related modifications: H3K4me3, H3K9me3 and H3K27me3. TGFbeta1 induces a SP1- and SMAD3-dependent recruitment of histone modifying enzymes to the PLOD2 promoter other than the currently known TGFbeta1 downstream co-activators and epigenetic modifications. Quantitative real-time PCR enzyme expression analysis; Homo sapiens [Gjaltema 2015]
- gene PLOD2, DNA and amino acid sequence determination and analysis; Homo sapiens [van der Slot 2003]
- gene PLOD2, encoding for splice variants LH2a and LH2b, quantitative expression analysis of LH2b; Homo sapiens [Remst 2013]
- gene PLOD2, large-scale transfection with N-terminal His8 and human growth hormone (hGH) tags transfection with polyethylenimine and recombinant expression of wild-type enzyme, N-terminally truncated enzyme mutant, and of inactive mutant D689A in engineered CHO cells and secretion to the cell culture medium; Homo sapiens [Guo 2017]
- gene Plod2, real-time RT-PCR enzyme expression analysis; Rattus norvegicus [Kogan 2015]
- gene PLOD3; Homo sapiens [Dayer 2015]
- gene PLOD3, DNA and amino acid sequence determination and analysis, quantitative expression analysis; Homo sapiens [Risteli 2009]
- gene PLOD3, expression in COS-7 and HT-1080 cells, the enzyme is secreted into the culture medium, expression of enzyme mutants in COS-7 cells; Homo sapiens [Wang 2012]
- gene Plod3, expression of recombinant V5/His-tagged LH3 protein in HEK-293 cells; Mus musculus [Sricholpech 2011]
- gene Plod3, quantitative RT-PCR enzyme expression analysis; Mus musculus [Zhang 2015]
- gene Plod3, real-time RT-PCR enzyme expression analysis; Rattus norvegicus [Kogan 2015]
- genes PLOD1 and PLOD2, real-time quantitative reverse transcription PCR; Homo sapiens [Gilkes 2013]
- genes Plod2a and Plod2b, quantitative RT-PCR enzyme expression analysis; Mus musculus [Zhang 2015]
- genomic structure of isozyme LH2, expression analysis of the 2 splicing variants of isozyme LH2; Homo sapiens [Walker 2005b]
- overexpression in HT-1080 cells, expression of fragments in Escherichia coli; Homo sapiens [Wang 2009]
- quantitative LH gene expression analysis by realtime PCR, genes LH2a and LH2b DNA and amino acid sequence analysis using RT-PCR; Mus musculus [Nagaoka 2008]
- transient transfection of HA-tagged LH1 in 714 mouse embryonic fibroblasts; Mus musculus [Heard 2016]

Purification:
- Ni-NTA-agarose; Homo sapiens [Wang 2009]
- ProBond metal chelate affinity resin chromatography and Chelating Sepharose fast flow column chromatography; Homo sapiens [Takaluoma 2007a]
- recombinant His-tagged full-length JMJD6 and JMJD61-343 from Escherichia coli strain Rosetta by nickel affinity chromatography; Homo sapiens [Mantri 2010]
- recombinant His-tagged isozymes LH1-3 from Sf9 insect cells by nickel affinity chromatography; Homo sapiens [Risteli 2004]
- recombinant His10-tagged enzyme from Escherichia coli strain BL21(DE3) by nickel affinity chromatography; Acanthamoeba polyphaga Mimivirus [Luther 2011]
- recombinant V5/His-tagged LH3 protein from HEK-293 cells by nickel affinity chromatography, dialysis, and ultrafiltration; Mus musculus [Sricholpech 2011]
- recombinant wild-type and mutant enzymes from Sf9 insect cells by chelating affinity chromatography; Homo sapiens [Hyry 2009]
- three recombinant isoenzymes; Homo sapiens [Rautavuoma 2002]
- two alternative procedures; Gallus gallus [Turpeenniemi-Hujanen 1980]

Application:
- diagnostics (PLOD expression is associated with human breast cancer progression, PLOD2 expression is specifically prognostic in breast cancer); Homo sapiens [Gilkes 2013]
- diagnostics (the expression level of the procollagen-lysine, 2-oxoglutarate 5-dioxygenase (PLOD) might become a novel biomarker for prognosis and is a potential target for individual treatment decisions in lower-grade glioma (LGG)); Homo sapiens [Gong 2022]
- medicine (LH2b is an interesting target to interfere with osteoarthritis-related persistent fibrosis); Homo sapiens [Remst 2013]
- medicine (deficiency in enzyme activity causes the Ehler-Danlos syndrome type 6); Homo sapiens, Rattus norvegicus [Passoja 1998, Armstrong 1995]
- medicine (isozyme LH2 is of interest as candidate mediator of a p21-independent transcriptional program that regulates the metastatic propensity of KC cells. LH2 promotes lung cancer metastatic behavior and predicts poor prognosis in patients); Homo sapiens [Chen 2015]

Names used:
- the enzyme is a member of the 2-oxoglutarate-dependent dioxygenase family; Homo sapiens [Salo 2008]
- 2-oxoglutarate 5-dioxygenase 2; Homo sapiens [Remst 2013, Gjaltema 2015]
- Jmjd6; Homo sapiens [Webby 2009, Mantri 2010, Mantri 2012]
- L230; Acanthamoeba polyphaga Mimivirus [Luther 2011]
- LH; Rattus norvegicus, Homo sapiens, Caenorhabditis elegans, Mus musculus [Mercer 2003, Suokas 2003, Risteli 2004, Walker 2005a, Walker 2005b, Sricholpech 2011]
- LH1; Homo sapiens, Mus musculus, Danio rerio, Takifugu rubripes, Rattus norvegicus [Zuurmond 2005, Salo 2006b, Schneider 2007, Takaluoma 2007a, Tsukamoto 2013, Kogan 2015, Zhang 2015, Heard 2016]
- LH2; Homo sapiens, Mus musculus, Rattus norvegicus [van der Slot 2003, Salo 2006b, Takaluoma 2007a, Guo 2017, Kogan 2015, Chen 2015, Chen 2017]
- LH2 (long); Homo sapiens [Wu 2006]
- LH2a; Danio rerio, Takifugu rubripes, Mus musculus [Schneider 2007, Tsukamoto 2013, Zhang 2015]
- LH2b; Mus musculus, Homo sapiens, Danio rerio [Pornprasertsuk 2004, Pornprasertsuk 2005, Zuurmond 2005, Schneider 2007, Remst 2013, Zhang 2015]
- LH3; Mus musculus, Homo sapiens, Canis lupus familiaris, Takifugu rubripes, Drosophila melanogaster, Rattus norvegicus [Ruotsalainen 2006, Salo 2006a, Zuurmond 2005, Salo 2006b, Takaluoma 2007a, Salo 2008, Stein 2009, Wang 2009, Wang 2012, Tsukamoto 2013, Bunt 2011, Heikkinen 2011, Ruotsalainen 2012, Dayer 2015, Kogan 2015, Zhang 2015, Risteli 2014]
- lysyl 5S-hydroxylase; Homo sapiens [Mantri 2012]
- lysyl hydroxylase; Rattus norvegicus, Homo sapiens, Caenorhabditis elegans, Mus musculus, Drosophila melanogaster [Mercer 2003, Suokas 2003, van der Slot 2003, Risteli 2004, Walker 2005a, Walker 2005b, Zuurmond 2005, Salo 2006b, Takaluoma 2007a, Nagaoka 2008, Wang 2009, Mantri 2010, Bunt 2011, Mantri 2012]
- lysyl hydroxylase (lysyl hydroxylase 3); Homo sapiens [Passoja 1998]
- lysyl hydroxylase 1; Takifugu rubripes [Tsukamoto 2013]
- lysyl hydroxylase 2; Danio rerio, Homo sapiens, Mus musculus [Schneider 2007, Hyry 2009, Yeowell 2009, Gilkes 2013, Guo 2017, Chen 2015, Chen 2017]
- lysyl hydroxylase 2 (long); Homo sapiens [Wu 2006]
- lysyl hydroxylase 2a; Takifugu rubripes [Tsukamoto 2013]
- lysyl hydroxylase 2b; Homo sapiens [Remst 2013]
- lysyl hydroxylase 3; Mus musculus, Homo sapiens, Canis lupus familiaris, Takifugu rubripes [Ruotsalainen 2006, Salo 2006a, Salo 2008, Stein 2009, Risteli 2009, Wang 2012, Tsukamoto 2013, Sricholpech 2011, Heikkinen 2011, Ruotsalainen 2012, Dayer 2015, Risteli 2014]
- lysyl hydroxylase 3 (with lysyl hydroxylase, collagen galactosyltransferase and glucosylransferase activities); Homo sapiens [Salo 2008]
- lysyl hydroxylase lysyl hydroxylase 1 and 2; Homo sapiens [Valtavaara 1997]
- Lysyl hydroxylase-2b; Mus musculus [Pornprasertsuk 2004, Pornprasertsuk 2005]
- lysyl-hydroxylase 1; Mus musculus [Heard 2016]
- lysylhydroxylase 2; Homo sapiens [Neyazi 2017]
- PLOD; Rattus norvegicus, Homo sapiens [Mercer 2003, Gong 2022]
- Plod1; Rattus norvegicus, Mus musculus [Kogan 2015, Zhang 2015, Heard 2016]
- PLOD2; Homo sapiens, Rattus norvegicus, Mus musculus [Guo 2017, Gjaltema 2015, Kogan 2015, Chen 2015, Chen 2017, Neyazi 2017, Gong 2022, Xu 2017]
- Plod2a; Mus musculus [Zhang 2015]
- Plod2b; Mus musculus [Zhang 2015]
- PLOD2iso1; Mus musculus [Zhang 2015]
- PLOD2iso2; Mus musculus [Zhang 2015]
- PLOD3; Homo sapiens, Rattus norvegicus, Mus musculus [Salo 2008, Dayer 2015, Kogan 2015, Zhang 2015, Gong 2022]
- procollagen lysyl hydroxylase 2; Homo sapiens [Gjaltema 2015]
- procollagen-lysine; Homo sapiens [Gjaltema 2015]
- procollagen-lysine 2-oxoglutarate 5-dioxygenase; Rattus norvegicus [Mercer 2003]
- procollagen-lysine 2-oxoglutarate 5-dioxygenase 2; Homo sapiens [Xu 2017]
- procollagen-lysine, 2-oxoglutarate 5-dioxygenase; Homo sapiens, Mus musculus [Chen 2015]
- procollagen-lysine, 2-oxoglutarate 5-dioxygenase 2; Homo sapiens [Neyazi 2017]
- procollagen-lysine,2-oxoglutarate 5-dioxygenase; Homo sapiens [Gong 2022]
- telopeptide lysyl hydroxylase; Homo sapiens [van der Slot 2003]
- TLH; Homo sapiens [van der Slot 2003]

References:
[Kivirikko 1980] Kivirikko, K.I.; Myllylä, R. The hydroxylation of prolyl and lysyl residues (1980), Enzymol. Post- transl. Modif. Proteins (Freedman, R. B. , Hawkins, H. C. , eds. ) Academic Press, New York, 1, 53-104.
[Kivirikko 1982] Kivirikko, K.I.; Myllylä, R. Posttranslational enzymes in the biosynthesis of collagen: intracellular enzymes (1982), Methods Enzymol., 82, 245-304.
[Royce 1985] Royce, P.M.; Barnes, M.J. Failure of highly purified lysyl hydroxylase to hydroxylate lysyl residues in the non-helical regions of collagen (1985), Biochem. J., 230, 475-480.
[Turpeenniemi-Hujanen 1980] Turpeenniemi-Hujanen, T.M.; Puistola, U.; Kivirikko, K.I. Isolation of lysyl hydroxylase, an enzyme of collagen synthesis, from chick embryos as a homogeneous protein (1980), Biochem. J., 189, 247-253.
[Miller 1979] Miller, R.L.; Varner, H.H. Purification and enzymatic properties of lysyl hydroxylase from fetal procine skin (1979), Biochemistry, 18, 5928-5932.
[Ryhänen 1976] Ryhänen, L. Lysyl hydroxylase. Further purification and characterization of the enzyme from chick embryos and chick embryo cartilage (1976), Biochim. Biophys. Acta, 438, 71-89.
[Popenoe 1972] Popenoe, E.A.; Aronson, R.B. Partial purification and properties of collagen lysine hydroxylase from chick embryos (1972), Biochim. Biophys. Acta, 258, 380-386.
[Kivirikko 1972b] Kivirikko, K.I.; Prockop, D.J. Partial purification and characterization of protocollagen lysine hydroxylase from chick embryos (1972), Biochim. Biophys. Acta, 258, 366-379.
[Kellokumpu 1994] Kellokumpu, S.; Sormunen, R.; Heikkinen, J.; Myllyla, R. Lysyl hydroxylase, a collagen processing enzyme, exemplifies a novel class of luminally-oriented peripheral membrane proteins in the endoplasmic reticulum (1994), J. Biol. Chem., 269, 30524-30529.
[Valtavaara 1997] Valtavaara, M.; Papponen, H.; Pirttilae, A.M.; Hiltunen, K.; Helander, H.; Myllylae, R. Cloning and characterization of a novel human lysyl hydroxylase isoform highly expressed in pancreas and muscle (1997), J. Biol. Chem., 272, 6831-6834.
[Passoja 1998] Passoja, K.; Rautavuoma, K.; Ala-Kokko, L.; Kosonen, T.; Kivirikko, K.I. Cloning and characterization of a third human lysyl hydroxylase isoform (1998), Proc. Natl. Acad. Sci. USA, 95, 10482-10486.
[Rautavuoma 2002] Rautavuoma, K.; Takaluoma, K.; Passoja, K.; Pirskanen, A.; Kvist, A.P.; Kivirikko, K.I.; Myllyharju, J. Characterization of three fragments that constitute the monomers of the human lysyl hydroxylase isoenzymes 1-3: The 30-kDa N-terminal fragment is not required for lysyl hydroxylase activity (2002), J. Biol. Chem., 277, 23084-23091.
[Wang 2002] Wang, C.; Risteli, M.; Heikkinen, J.; Hussa, A.K.; Uitto, L.; Myllyla, R. Identification of amino acids important for the catalytic activity of the collagen glucosyltransferase associated with the multifunctional lysyl hydroxylase 3 (LH3) (2002), J. Biol. Chem., 277, 18568-18573.
[Samimi 2001] Samimi, A.; Last, J.A. Mechanism of inhibition of lysyl hydroxylase activity by the organophosphates malathion and malaoxon (2001), Toxicol. Appl. Pharmacol., 176, 181-186.
[Armstrong 1995] Armstrong, L.C.; Last, J.A. Rat lysyl hydroxylase: molecular cloning, mRNA distribution and expression in a baculovirus system (1995), Biochim. Biophys. Acta, 1264, 93-102.
[Mercer 2003] Mercer, D.K.; Nicol, P.F.; Kimbembe, C.; Robins, S.P. Identification, expression, and tissue distribution of the three rat lysyl hydroxylase isoforms (2003), Biochem. Biophys. Res. Commun., 307, 803-809.
[Suokas 2003] Suokas, M.; Lampela, O.; Juffer, A.H.; Myllyla, R.; Kellokumpu, S. Retrieval-independent localization of lysyl hydroxylase in the endoplasmic reticulum via a peptide fold in its iron-binding domain (2003), Biochem. J., 370, 913-920.
[van der Slot 2003] van der Slot, A.J.; Zuurmond, A.M.; Bardoel, A.F.; Wijmenga, C.; Pruijs, H.E.; Sillence, D.O.; Brinckmann, J.; Abraham, D.J.; Black, C.M.; Verzijl, N.; DeGroot, J.; Hanemaaijer, R.; TeKoppele, J.M.; Huizinga, T.W.; Bank, R.A. Identification of PLOD2 as telopeptide lysyl hydroxylase, an important enzyme in fibrosis (2003), J. Biol. Chem., 278, 40967-40972.
[Risteli 2004] Risteli, M.; Niemitalo, O.; Lankinen, H.; Juffer, A.H.; Myllyla, R. Characterization of collagenous peptides bound to lysyl hydroxylase isoforms (2004), J. Biol. Chem., 279, 37535-37543.
[Pornprasertsuk 2004] Pornprasertsuk, S.; Duarte, W.R.; Mochida, Y.; Yamauchi, M. Lysyl hydroxylase-2b directs collagen cross-linking pathways in MC3T3-E1 cells (2004), J. Bone Miner. Res., 19, 1349-1355.
[Walker 2005a] Walker, L.C.; Overstreet, M.A.; Siddiqui, A.; De Paepe, A.; Ceylaner, G.; Malfait, F.; Symoens, S.; Atsawasuwan, P.; Yamauchi, M.; Ceylaner, S.; Bank, R.A.; Yeowell, H.N. A novel mutation in the lysyl hydroxylase 1 gene causes decreased lysyl hydroxylase activity in an Ehlers-Danlos VIA patient (2005), J. Invest. Dermatol., 124, 914-918.
[Walker 2005b] Walker, L.C.; Overstreet, M.A.; Yeowell, H.N. Tissue-specific expression and regulation of the alternatively-spliced forms of lysyl hydroxylase 2 (LH2) in human kidney cells and skin fibroblasts (2005), Matrix Biol., 23, 515-523.
[Wu 2006] Wu, J.; Reinhardt, D.P.; Batmunkh, C.; Lindenmaier, W.; Far, R.K.; Notbohm, H.; Hunzelmann, N.; Brinckmann, J. Functional diversity of lysyl hydroxylase 2 in collagen synthesis of human dermal fibroblasts (2006), Exp. Cell Res., 312, 3485-3494.
[Pornprasertsuk 2005] Pornprasertsuk, S.; Duarte, W.R.; Mochida, Y.; Yamauchi, M. Overexpression of lysyl hydroxylase-2b leads to defective collagen fibrillogenesis and matrix mineralization (2005), J. Bone Miner. Res., 20, 81-87.
[Ruotsalainen 2006] Ruotsalainen, H.; Sipilae, L.; Vapola, M.; Sormunen, R.; Salo, A.M.; Uitto, L.; Mercer, D.K.; Robins, S.P.; Risteli, M.; Aszodi, A.; Faessler, R.; Myllylae, R. Glycosylation catalyzed by lysyl hydroxylase 3 is essential for basement membranes (2006), J. Cell Sci., 119, 625-635.
[Salo 2006a] Salo, A.M.; Wang, C.; Sipilae, L.; Sormunen, R.; Vapola, M.; Kervinen, P.; Ruotsalainen, H.; Heikkinen, J.; Myllylae, R. Lysyl hydroxylase 3 (LH3) modifies proteins in the extracellular space, a novel mechanism for matrix remodeling (2006), J. Cell. Physiol., 207, 644-653.
[Zuurmond 2005] Zuurmond, A.M.; van der Slot-Verhoeven, A.J.; van Dura, E.A.; De Groot, J.; Bank, R.A. Minoxidil exerts different inhibitory effects on gene expression of lysyl hydroxylase 1, 2, and 3: implications for collagen cross-linking and treatment of fibrosis (2005), Matrix Biol., 24, 261-270.
[Salo 2006b] Salo, A.M.; Sipilae, L.; Sormunen, R.; Ruotsalainen, H.; Vainio, S.; Myllylae, R. The lysyl hydroxylase isoforms are widely expressed during mouse embryogenesis, but obtain tissue- and cell-specific patterns in the adult (2006), Matrix Biol., 25, 475-483.
[Schneider 2007] Schneider, V.A.; Granato, M. Genomic structure and embryonic expression of zebrafish lysyl hydroxylase 1 and lysyl hydroxylase 2 (2007), Matrix Biol., 26, 12-19.
[Takaluoma 2007a] Takaluoma, K.; Lantto, J.; Myllyharju, J. Lysyl hydroxylase 2 is a specific telopeptide hydroxylase, while all three isoenzymes hydroxylate collagenous sequences (2007), Matrix Biol., 26, 396-403.
[Salo 2008] Salo, A.M.; Cox, H.; Farndon, P.; Moss, C.; Grindulis, H.; Risteli, M.; Robins, S.P.; Myllylae, R. A connective tissue disorder caused by mutations of the lysyl hydroxylase 3 gene (2008), Am. J. Hum. Genet., 83, 495-503.
[Nagaoka 2008] Nagaoka, H.; Mochida, Y.; Atsawasuwan, P.; Kaku, M.; Kondoh, T.; Yamauchi, M. 1,25(OH)2D3 regulates collagen quality in an osteoblastic cell culture system (2008), Biochem. Biophys. Res. Commun., 377, 674-678.
[Stein 2009] Stein, H.; Wilensky, M.; Tsafrir, Y.; Rosenthal, M.; Amir, R.; Avraham, T.; Ofir, K.; Dgany, O.; Yayon, A.; Shoseyov, O. Production of bioactive, post-translationally modified, heterotrimeric, human recombinant type-I collagen in transgenic tobacco (2009), Biomacromolecules, 10, 2640-2645.
[Risteli 2009] Risteli, M.; Ruotsalainen, H.; Salo, A.M.; Sormunen, R.; Sipilae, L.; Baker, N.L.; Lamande, S.R.; Vimpari-Kauppinen, L.; Myllylae, R. Reduction of lysyl hydroxylase 3 causes deleterious changes in the deposition and organization of extracellular matrix (2009), J. Biol. Chem., 284, 28204-28211.
[Hyry 2009] Hyry, M.; Lantto, J.; Myllyharju, J. Missense mutations that cause Bruck syndrome affect enzymatic activity, folding, and oligomerization of lysyl hydroxylase 2 (2009), J. Biol. Chem., 284, 30917-30924.
[Wang 2009] Wang, C.; Kovanen, V.; Raudasoja, P.; Eskelinen, S.; Pospiech, H.; Myllylae, R. The glycosyltransferase activities of lysyl hydroxylase 3 (LH3) in the extracellular space are important for cell growth and viability (2009), J. Cell. Mol. Med., 13, 508-521.
[Yeowell 2009] Yeowell, H.N.; Walker, L.C.; Mauger, D.M.; Seth, P.; Garcia-Blanco, M.A. TIA nuclear proteins regulate the alternate splicing of lysyl hydroxylase 2 (2009), J. Invest. Dermatol., 129, 1402-1411.
[Webby 2009] Webby, C.J.; Wolf, A.; Gromak, N.; Dreger, M.; Kramer, H.; Kessler, B.; Nielsen, M.L.; Schmitz, C.; Butler, D.S.; Yates, J.R.; Delahunty, C.M.; Hahn, P.; Lengeling, A.; Mann, M.; Proudfoot, N.J.; Schofield, C.J.; Boettger, A. Jmjd6 catalyses lysyl-hydroxylation of U2AF65, a protein associated with RNA splicing (2009), Science, 325, 90-93.
[Mantri 2010] Mantri, M.; Krojer, T.; Bagg, E.A.; Webby, C.J.; Butler, D.S.; Kochan, G.; Kavanagh, K.L.; Oppermann, U.; McDonough, M.A.; Schofield, C.J. Crystal structure of the 2-oxoglutarate- and Fe(II)-dependent lysyl hydroxylase JMJD6 (2010), J. Mol. Biol., 401, 211-222.
[Wang 2012] Wang, C.; Ristiluoma, M.M.; Salo, A.M.; Eskelinen, S.; Myllylae, R. Lysyl hydroxylase 3 is secreted from cells by two pathways (2012), J. Cell. Physiol., 227, 668-675.
[Remst 2013] Remst, D.F.; Blaney Davidson, E.N.; Vitters, E.L.; Bank, R.A.; van den Berg, W.B.; van der Kraan, P.M. TGF-beta induces lysyl hydroxylase 2b in human synovial osteoarthritic fibroblasts through ALK5 signaling (2013), Cell Tissue Res., 355, 163-171.
[Tsukamoto 2013] Tsukamoto, H.; Yokoyama, Y.; Suzuki, T.; Mizuta, S.; Yoshinaka, R.; Akahane, Y. Cloning and expression of cDNA encoding lysyl hydroxylase 1, 2 and 3 in tiger puffer Takifugu rubripes (2013), Comp. Biochem. Physiol. B, 166, 123-132.
[Bunt 2011] Bunt, S.; Denholm, B.; Skaer, H. Characterisation of the Drosophila procollagen lysyl hydroxylase, dPlod (2011), Gene Expr. Patterns, 11, 72-78.
[Luther 2011] Luther, K.B.; Huelsmeier, A.J.; Schegg, B.; Deuber, S.A.; Raoult, D.; Hennet, T. Mimivirus collagen is modified by bifunctional lysyl hydroxylase and glycosyltransferase enzyme (2011), J. Biol. Chem., 286, 43701-43709.
[Sricholpech 2011] Sricholpech, M.; Perdivara, I.; Nagaoka, H.; Yokoyama, M.; Tomer, K.B.; Yamauchi, M. Lysyl hydroxylase 3 glucosylates galactosylhydroxylysine residues in type I collagen in osteoblast culture (2011), J. Biol. Chem., 286, 8846-8856.
[Heikkinen 2011] Heikkinen, J.; Risteli, M.; Lampela, O.; Alavesa, P.; Karppinen, M.; Juffer, A.; Myllylae, R. Dimerization of human lysyl hydroxylase 3 (LH3) is mediated by the amino acids 541-547 (2011), Matrix Biol., 30, 27-33.
[Mantri 2012] Mantri, M.; Webby, C.; Loik, N.; Hamed, R.; Nielsen, M.; McDonough, M.; McCullagh, J.; Boettger, A.; Schofield, C.; Wolf, A. Self-hydroxylation of the splicing factor lysyl hydroxylase, JMJD6 (2012), MedChemComm, 3, 80-85.
[Gilkes 2013] Gilkes, D.M.; Bajpai, S.; Wong, C.C.; Chaturvedi, P.; Hubbi, M.E.; Wirtz, D.; Semenza, G.L. Procollagen lysyl hydroxylase 2 is essential for hypoxia-induced breast cancer metastasis (2013), Mol. Cancer Res., 11, 456-466.
[Ruotsalainen 2012] Ruotsalainen, H.; Risteli, M.; Wang, C.; Wang, Y.; Karppinen, M.; Bergmann, U.; Kvist, A.P.; Pospiech, H.; Herzig, K.H.; Myllylae, R. The activities of lysyl hydroxylase 3 (LH3) regulate the amount and oligomerization status of adiponectin (2012), PLoS ONE, 7, e50045.
[Guo 2017] Guo, H.F.; Cho, E.J.; Devkota, A.K.; Chen, Y.; Russell, W.; Phillips, G.N.; Yamauchi, M.; Dalby, K.N.; Kurie, J.M. A scalable lysyl hydroxylase 2 expression system and luciferase-based enzymatic activity assay (2017), Arch. Biochem. Biophys., 618, 45-51 .
[Dayer 2015] Dayer, C.; Stamenkovic, I. Recruitment of matrix metalloproteinase-9 (MMP-9) to the fibroblast cell surface by lysyl hydroxylase 3 (LH3) triggers transforming growth factor-beta (TGF-beta) activation and fibroblast differentiation (2015), J. Biol. Chem., 290, 13763-13778 .
[Gjaltema 2015] Gjaltema, R.A.; de Rond, S.; Rots, M.G.; Bank, R.A. Procollagen lysyl hydroxylase 2 expression is regulated by an alternative downstream transforming growth factor beta-1 activation mechanism (2015), J. Biol. Chem., 290, 28465-28476 .
[Kogan 2015] Kogan, N.M.; Melamed, E.; Wasserman, E.; Raphael, B.; Breuer, A.; Stok, K.S.; Sondergaard, R.; Escudero, A.V.; Baraghithy, S.; Attar-Namdar, M.; Friedlander-Barenboim, S.; Mathavan, N.; Isaksson, H.; Mechoulam, R.; Mueller, R.; Bajayo, A.; Gabet, Y.; Bab, I. Cannabidiol, a major non-psychotropic cannabis constituent enhances fracture healing and stimulates lysyl hydroxylase activity in osteoblasts (2015), J. Bone Miner. Res., 30, 1905-1913 .
[Chen 2015] Chen, Y.; Terajima, M.; Yang, Y.; Sun, L.; Ahn, Y.H.; Pankova, D.; Puperi, D.S.; Watanabe, T.; Kim, M.P.; Blackmon, S.H.; Rodriguez, J.; Liu, H.; Behrens, C.; Wistuba, I.I.; Minelli, R.; Scott, K.L.; Sanchez-Adams, J.; Guilak, F.; Pati, D.; Thilaganathan, N.; Burns, A.R.; Creighton, C.J.; Martinez, E.D.; Zal, T.; Allen, K.; Yamauchi, M.; Kurie, J.M. Lysyl hydroxylase 2 induces a collagen cross-link switch in tumor stroma (2015), J. Clin. Invest., 125, 1147-1162 .
[Zhang 2015] Zhang, L.; Li, M.M.; Corcoran, M.; Zhang, S.; Cooper, G.J. Essential roles of insulin, AMPK signaling and lysyl and prolyl hydroxylases in the biosynthesis and multimerization of adiponectin (2015), Mol. Cell. Endocrinol., 399, 164-177 .
[Heard 2016] Heard, M.E.; Besio, R.; Weis, M.; Rai, J.; Hudson, D.M.; Dimori, M.; Zimmerman, S.M.; Kamykowski, J.A.; Hogue, W.R.; Swain, F.L.; Burdine, M.S.; Mackintosh, S.G.; Tackett, A.J.; Suva, L.J.; Eyre, D.R.; Morello, R. Sc65-null mice provide evidence for a novel endoplasmic reticulum complex regulating collagen lysyl hydroxylation (2016), PLoS Genet., 12, e1006002 .
[Risteli 2014] Risteli, M.; Ruotsalainen, H.; Bergmann, U.; Venkatraman Girija, U.; Wallis, R.; Myllylae, R. Lysyl hydroxylase 3 modifies lysine residues to facilitate oligomerization of mannan-binding lectin (2014), PLoS ONE, 9, e113498 .
[Chen 2017] Chen, Y.; Terajima, M.; Banerjee, P.; Guo, H.; Liu, X.; Yu, J.; Yamauchi, M.; Kurie, J.M. FKBP65-dependent peptidyl-prolyl isomerase activity potentiates the lysyl hydroxylase 2-driven collagen cross-link switch (2017), Sci. Rep., 7, 46021 .
[Neyazi 2017] Neyazi, B.; Tanrikulu, L.; Wilkens, L.; Hartmann, C.; Stein, K.P.; Dumitru, C.A.; Sandalcioglu, I.E. Procollagen-lysine, 2-oxoglutarate 5-dioxygenase 2 expression in brain arteriovenous malformations and its association with brain arteriovenous malformation size (2017), World Neurosurg., 102, 79-84 .
[Gong 2022] Gong, S.; Wu, C.; Koehler, F.; Meixensberger, J.; Schopow, N.; Kallendrusch, S. Procollagen-lysine, 2-oxoglutarate 5-dioxygenase family novel prognostic biomarkers and tumor microenvironment regulators for lower-grade glioma (2022), Front. Cell. Neurosci., 16, 838548 .
[Xu 2017] Xu, Y.; Zhang, L.; Wei, Y.; Zhang, X.; Xu, R.; Han, M.; Huang, B.; Chen, A.; Li, W.; Zhang, Q.; Li, G.; Wang, J.; Zhao, P.; Li, X. Procollagen-lysine 2-oxoglutarate 5-dioxygenase 2 promotes hypoxia-induced glioma migration and invasion (2017), Oncotarget, 8, 23401-23413 .